L-tryptophan biosynthesis in Neisseria gonorrhoeae

Class: Amino-acid biosynthesis

Sub-pathway: L-tryptophan from chorismate
Step 1 of 5: Anthranilate synthase component 1, gene trpE, UniProt Q9WW00, EC 4.1.3.27
  chorismate + L-glutamine = anthranilate + pyruvate + L-glutamate + H(+) [RHEA:21732]
  Cofactors: Mg(2+)
  Regulation: Feedback inhibited by tryptophan.
Step 5 of 5: Tryptophan synthase beta chain, gene trpB, UniProt Q84GJ9, EC 4.2.1.20
  (1S,2R)-1-C-(indol-3-yl)glycerol 3-phosphate + L-serine = D-glyceraldehyde 3-phosphate + L-tryptophan + H2O [RHEA:10532]
  Cofactors: pyridoxal 5'-phosphate
  Evidence for the pathway: by sequence model
